Tnip3: innate immunity interactions
Curated in InnateDB. Organism: Mus musculus.

- IKBKG physically interacts with Tnip3 (physical interaction). anti tag coimmunoprecipitation, kidney, PMID 17485448